pyrrolomycin H (cpd48375) in ModelSEED biochemistry

formula C12H8Cl4N2O4, charge 0, mass 386.018; SMILES COc1c(Cl)cc(Cl)cc1[C@H](O)c1[nH]c(Cl)c(Cl)c1[N+](=O)[O-]; InChIKey VVULWSWLJUXPTK-JTQLQIEISA-N

MetaCyc CPD-24069

Formed in:
- S-Adenosyl-L-methionine + pyrrolomycin G <=> S-Adenosyl-homocysteine + pyrrolomycin H (rxn57071)
Consumed in:
- O2 + 2 H+ + 2 Reduced-ferredoxins + pyrrolomycin H <=> 2 H2O + 2 Oxidized-ferredoxins + dioxapyrrolomycin (rxn57388)